Cytotoxins
Rattus norvegicus, Comparative Toxicogenomics Database, MeSH D003603

Cytotoxins results in increased phosphorylation of protein:
- Eif2ak3, Mapk1, Mapk3, Mapk8, Mapk9 (PMID 21147958)

Cytotoxins results in increased expression of mRNA:
- Atf4, Ddit3, Hspa5, Jun (PMID 21147958)

Cytotoxins results in increased cleavage of protein:
- Hspa5 (PMID 21147958)

Interactions in context:
- EIF2AK3 protein affects the reaction [Cytotoxins results in increased phosphorylation of MAPK1 protein] (PMID 21147958)
- EIF2AK3 protein affects the reaction [Cytotoxins results in increased phosphorylation of MAPK3 protein] (PMID 21147958)
- EIF2AK3 protein affects the reaction [Cytotoxins results in increased phosphorylation of MAPK8 protein] (PMID 21147958)
- EIF2AK3 protein affects the reaction [Cytotoxins results in increased phosphorylation of MAPK9 protein] (PMID 21147958)
- ERN1 protein affects the reaction [Cytotoxins results in increased phosphorylation of MAPK1 protein] (PMID 21147958)
- ERN1 protein affects the reaction [Cytotoxins results in increased phosphorylation of MAPK3 protein] (PMID 21147958)
- ERN1 protein affects the reaction [Cytotoxins results in increased phosphorylation of MAPK8 protein] (PMID 21147958)
- ERN1 protein affects the reaction [Cytotoxins results in increased phosphorylation of MAPK9 protein] (PMID 21147958)
- 4-phenylbutyric acid inhibits the reaction [Cytotoxins results in increased phosphorylation of MAPK1 protein] (PMID 21147958)
- 4-phenylbutyric acid inhibits the reaction [Cytotoxins results in increased phosphorylation of MAPK3 protein] (PMID 21147958)
- 4-phenylbutyric acid inhibits the reaction [Cytotoxins results in increased phosphorylation of MAPK8 protein] (PMID 21147958)
- 4-phenylbutyric acid inhibits the reaction [Cytotoxins results in increased phosphorylation of MAPK9 protein] (PMID 21147958)
